Regulon: Zur regulon
Species: Bacteroides uniformis ATCC 8492
Database: RegPrecise 3
Biological process: Zinc homeostasis
Effector: Zinc ion, (Zn2+)
Regulator family: FUR
Regulator locus tag: BACUNI_04664
Regulog: Zur - Bacteroidaceae
Regulator type: Transcription factor
Regulation mode: repressor
Size: 5 genes in 2 operons
Method: comparative genomics reconstruction; positions are relative to the first gene's start codon

Regulated operons:
Operon czcB-czcA-czcC
  Site: ATGCAATTTGGTTGCAC at -70 (score 5.6)
  czcB (BACUNI_01632): Zinc efflux system, CzcB protein
  czcA (BACUNI_01633): Zinc efflux system, CzcA protein
  czcC (BACUNI_01634): Zinc efflux system, CzcC protein
Operon zntA-zur
  Site: TTGCAACCAAGTTGCAT at -67 (score 6.1)
  zntA (BACUNI_04663): Zinc-regulated zinc transporting ATPase ZntA
  zur (BACUNI_04664): Zinc homeostasis transcriptional regulator Zur, Fur family
